SynGO synapse annotation of Htr7
Organism: Rattus norvegicus
Type: Gene Ontology causal activity model
Rationale: In the presence of an agonist of 5-HT7, LP44, there were cells that increased or decreased EPSC amplitude from baseline, as well as cells that did not show an effect by LP44. Among these, the predominant effect of LP44 was to reduce EPSC amplitude during tractus solitarius (TS) stimulation (Fig 2A). The paired pulse ratio increased with increasing concentrations of LP 44. This indicates a presynaptic mechanism of modulation of transmission (Fig 2D).. Experimental description: Male Sprague-Dawley rats (Harlan, Indianapolis, IN, USA; n=66) aged 4-7 weeks were used.
Gene products: Htr7

Annotated activities:
1. activity of Htr7 [PMID 26779891]
   part of: presynaptic modulation of chemical synaptic transmission (occurs in brainstem) [PMID 26779891]